A KEGG ortholog group

This ortholog is energy-converting hydrogenase A subunit J.
KEGG ortholog K14101
Symbol: ehaJ
